RHEA:75079: 24,25-dihydrolanosterol + reduced [NADPH--hemoprotein reductase] + O2 = 32-hydroxy-24,25-dihydrolanosterol + oxidized [NADPH--hemoprotein reductase] + H2O + H(+)

Participants:
- 24,25-dihydrolanosterol: CHEBI:28113; formula C30H52O, charge 0; SMILES CC(C)CCC[C@@H](C)[C@H]1CC[C@@]2(C)C3=C(CC[C@]12C)[C@@]1(C)CC[C@H](O)C(C)(C)[C@@H]1CC3
- reduced [NADPH--hemoprotein reductase]: GENERIC:11964; reactive part FMNH2 (CHEBI:57618)
- O2 [dioxygen]: CHEBI:15379; formula O2, charge 0; SMILES O=O
- 32-hydroxy-24,25-dihydrolanosterol [lanost-8-ene-3β,30-diol]: CHEBI:87057; formula C30H52O2, charge 0; SMILES CC(C)CCC[C@@H](C)[C@H]1CC[C@@]2(CO)C3=C(CC[C@]12C)[C@@]1(C)CC[C@H](O)C(C)(C)[C@@H]1CC3
- oxidized [NADPH--hemoprotein reductase]: GENERIC:11965; reactive part FMN (CHEBI:58210)
- H2O [water]: CHEBI:15377; formula H2O, charge 0; SMILES O
- H(+) [hydron]: CHEBI:15378; formula H, charge 1; SMILES [H+]
Reaction SMILES (left to right): [H][C@@]12CCC3=C(CC[C@@]4(C)[C@@]3(C)CC[C@]4([H])[C@H](C)CCCC(C)C)[C@@]1(C)CC[C@H](O)C2(C)C.CC1=C(C)C=C2C(=C1)NC1=C(NC(=O)NC1=O)N2C[C@H](O)[C@H](O)[C@H](O)COP(=O)([O-])[O-].O=O>>[H][C@@]12CCC3=C(CC[C@@]4(C)[C@@]3(CO)CC[C@]4([H])[C@H](C)CCCC(C)C)[C@@]1(C)CC[C@H](O)C2(C)C.CC1=C(C)C=C2C(=C1)/N=C1/C(=O)[N-]C(=O)N=C1N2C[C@H](O)[C@H](O)[C@H](O)COP(=O)([O-])[O-].[H]O[H].[H+]
Status: approved, chemically balanced.
Cross-references: MetaCyc RXN66-11
Comment: RHEA:75079 part of RHEA:45960
Specific form of: a 14alpha-methyl steroid + reduced [NADPH--hemoprotein reductase] + O2 = a 14alpha-hydroxymethyl steroid + oxidized [NADPH--hemoprotein reductase] + H2O + H(+) (RHEA:68060)

Enzymes curated in Swiss-Prot (8 proteins, 8 organisms):
- Rattus norvegicus (Rat): Cyp51a1, Lanosterol 14-alpha demethylase (Q64654; physiological direction left-to-right; experimental; PMID:3782148)
- Bos taurus (Bovine): CYP51A1, Lanosterol 14-alpha demethylase (Q4PJW3; physiological direction left-to-right; by similarity)
- Danio rerio (Zebrafish) (Brachydanio rerio): cyp51, Lanosterol 14-alpha demethylase (Q1JPY5; physiological direction left-to-right; by similarity)
- Homo sapiens (Human): CYP51A1, Lanosterol 14-alpha demethylase (Q16850; physiological direction left-to-right; by similarity)
- Macaca fascicularis (Crab-eating macaque) (Cynomolgus monkey): CYP51A1, Lanosterol 14-alpha demethylase (Q4R8S6; physiological direction left-to-right; by similarity)
- Mus musculus (Mouse): Cyp51a1, Lanosterol 14-alpha demethylase (Q8K0C4; physiological direction left-to-right; by similarity)
- Pongo abelii (Sumatran orangutan) (Pongo pygmaeus abelii): CYP51A1, Lanosterol 14-alpha demethylase (Q5RE72; physiological direction left-to-right; by similarity)
- Sus scrofa (Pig): CYP51A1, Lanosterol 14-alpha demethylase (O46420; physiological direction left-to-right; by similarity)

Literature: PMID:23583456, PMID:3782148, PMID:3543000
